# Apocynin
KEGG compound C11380
Also called: Acetovanillone

Properties:
- Formula: C9H10O3
- Exact mass: 166.0630
- Mol weight: 166.17

Cross-references:
- CAS: 498-02-2
- PubChem: 13554
- ChEBI: 2781
- KNApSAcK: C00002689
- PDB-CCD: I75[PDBj]
- J-GLOBAL: J13.670K
